MNXR195067: reaction in the MetaNetX namespace

Reaction: NADH + CO2 + (S)-malyl-CoA = CoA + 4-hydroxy-2-oxoglutarate + NAD(+)
Mass and charge balanced.
Compounds:
- NADH (MNXM10; chebi:57945), C21H27N7O14P2, charge -2, SMILES NC(=O)C1=CN([C@@H]2O[C@H](COP(=O)([O-])OP(=O)([O-])OC[C@H]3O[C@@H](N4C=NC5=C4N=CN=C5N)[C@H](O)[C@@H]3O)[C@@H](O)[C@H]2O)C=CC1
- CO2 (MNXM13; chebi:16526), CO2, charge 0, SMILES O=C=O
- (S)-malyl-CoA (MNXM730062; chebi:57317), C25H35N7O20P3S, charge -5, SMILES CC(C)(COP(=O)([O-])OP(=O)([O-])OC[C@H]1O[C@@H](N2C=NC3=C2N=CN=C3N)[C@H](O)[C@@H]1OP(=O)([O-])[O-])[C@@H](O)C(=O)NCCC(=O)NCCSC(=O)C[C@H](O)C(=O)[O-]
- CoA (MNXM727276; chebi:57287), C21H32N7O16P3S, charge -4, SMILES CC(C)(COP(=O)([O-])OP(=O)([O-])OC[C@H]1O[C@@H](N2C=NC3=C2N=CN=C3N)[C@H](O)[C@@H]1OP(=O)([O-])[O-])[C@@H](O)C(=O)NCCC(=O)NCCS
- 4-hydroxy-2-oxoglutarate (MNXM894; chebi:17742), C5H4O6, charge -2, SMILES O=C([O-])C(=O)CC(O)C(=O)[O-]
- NAD(+) (MNXM8; chebi:57540), C21H26N7O14P2, charge -1, SMILES NC(=O)C1=CC=C[N+]([C@@H]2O[C@H](COP(=O)([O-])OP(=O)([O-])OC[C@H]3O[C@@H](N4C=NC5=C4N=CN=C5N)[C@H](O)[C@@H]3O)[C@@H](O)[C@H]2O)=C1
EC numbers: 1.2.4.1 (pyruvate dehydrogenase (acetyl-transferring)); 1.8.1.4 (dihydrolipoyl dehydrogenase); 2.3.1.61 (dihydrolipoyllysine-residue succinyltransferase)

The same reaction in each source database:
- SABIO-RK 15668: NAD+ + Coenzyme A + 4-Hydroxy-2-oxoglutarate = NADH + H+ + CO2 + Malyl-CoA
